MetaCyc pathway: (-)-dehydrodiconiferyl alcohol degradation

7 reactions in ModelSEED biochemistry, ordered through shared intermediates.

1. rxn40796 | unnamed reaction | O2 + (2E)-3-{4-hydroxy-3-[(E)-2-(4-hydroxy-3-methoxyphenyl)ethenyl]-5-methoxyphenyl}prop-2-enoate => Vanillin + 5-formylferulate
2. rxn41647 | unnamed reaction | CO2 + (2E)-3-{4-hydroxy-3-[(E)-2-(4-hydroxy-3-methoxyphenyl)ethenyl]-5-methoxyphenyl}prop-2-enoate => H+ + (-)-DCA-CC
3. rxn44113 | unnamed reaction | NAD + (-)-DCA <=> NADH + H+ + (-)-DCA-L | dG'0 6.9 +/- 0.3 kcal/mol (eQuilibrator)
4. rxn41197 | unnamed reaction | H2O + NAD + (-)-DCA-L => NADH + 2 H+ + (-)-DCA-C | dG'0 -8.6 +/- 0.4 kcal/mol (eQuilibrator)
5. rxn42777 | unnamed reaction | ETR-Quinones + (-)-DCA-C <=> ETR-Quinols + (-)-DCA-CL
6. rxn45406 | unnamed reaction | ETR-Quinones + (-)-dehydrodiconiferyl acid aldehyde gem-diol <=> H+ + ETR-Quinols + (-)-DCA-CC
7. rxn47374 | unnamed reaction | (-)-dehydrodiconiferyl acid aldehyde gem-diol => H2O + (-)-DCA-CL

Classes: Aromatic Compound Degradation; Degradation/Utilization/Assimilation